MNXR136640: trehalose-monomycolate-synthesis

Reaction: M_PPM_mycolate___2_cyclopropanated_rings + alpha,alpha-trehalose 6-phosphate = M_trehalose_mycolate_phosphate_2_cyclopropanated_rings + M_Polyprenyl_mannose
Not balanced or not checked.
Compounds:
- M_PPM_mycolate___2_cyclopropanated_rings (MNXM12169; seedM:cpd16247)
- alpha,alpha-trehalose 6-phosphate (MNXM448; chebi:58429), C12H21O14P, charge -2, SMILES O=P([O-])([O-])OC[C@H]1O[C@H](O[C@H]2O[C@H](CO)[C@@H](O)[C@H](O)[C@H]2O)[C@H](O)[C@@H](O)[C@@H]1O
- M_trehalose_mycolate_phosphate_2_cyclopropanated_rings (MNXM12179; seedM:cpd16271)
- M_Polyprenyl_mannose (MNXM3301; seedM:cpd16246)

The same reaction in each source database:
- ModelSEED rxn11364 (trehalose-monomycolate-synthesis; TMMS1; trehalose_monomycolate_synthesis): H+ + Trehalose 6-phosphate + M_PPM_mycolate___2_cyclopropanated_rings = M_Polyprenyl_mannose + M_trehalose_mycolate_phosphate_2_cyclopropanated_rings
